# Duane Retraction Syndrome, Type 2
Organism: Homo sapiens
Source: DisGeNet, disease

Members (3):
CHN1, MAFB, SALL4